NR4A3 (nuclear receptor subfamily 4 group A member 3)
Homo sapiens, CollecTRI2

Regulator class: DNA-binding transcription factor
Content: signed links from curated resources and from text mining of abstracts (ExTRI2); counts in brackets are statements of an increase or a decrease

Activated targets (72):
- AKT1 (AKT serine/threonine kinase 1): ExTRI2 (2 up, 0 down); PMID 23104421, 17785466
- ARG1 (arginase 1): ExTRI2 (2 up, 0 down); PMID 29227538
- ATG5 (autophagy related 5): ExTRI2; PMID 27144290
- BAK1 (BCL2 antagonist/killer 1): ExTRI2; PMID 28249906
- BAX (BCL2 associated X, apoptosis regulator): ExTRI2, SIGNOR (3 up, 0 down); PMID 30455429
- BBC3 (BCL2 binding component 3): ExTRI2, SIGNOR (4 up, 0 down); PMID 30455429, 28249906
- BCL2L1 (BCL2 like 1): ExTRI2; PMID 34572418
- BCL2L11 (BCL2 like 11): ExTRI2; PMID 28249906
- BID (BH3 interacting domain death agonist): ExTRI2; PMID 28249906
- BIK (BCL2 interacting killer): ExTRI2; PMID 28249906
- BIRC3 (baculoviral IAP repeat containing 3): ExTRI2 (5 up, 0 down); PMID 27654514, 26613168, 19720740
- CCND1 (cyclin D1): ExTRI2, GEREDB (7 up, 0 down); PMID 19153266, 34383980, 25844690, 23462179, 23554459, 36114572, 29695901
- CCNE1 (cyclin E1): ExTRI2; PMID 37581334
- CCR7 (C-C motif chemokine receptor 7): ExTRI2 (2 up, 0 down); PMID 27820700
- CD200R1 (CD200 receptor 1): ExTRI2; PMID 25941992
- CD80 (CD80 molecule): ExTRI2; PMID 28893954
- CD86 (CD86 molecule): ExTRI2; PMID 28893954
- CDK1 (cyclin dependent kinase 1): ExTRI2; PMID 37581334
- CDK5R1 (cyclin dependent kinase 5 regulatory subunit 1): ExTRI2; PMID 26788519
- CDKN1A (cyclin dependent kinase inhibitor 1A): ExTRI2 (2 up, 0 down); PMID 35418692
- CEBPB (CCAAT enhancer binding protein beta): ExTRI2; PMID 33421904
- CHIA (chitinase acidic): ExTRI2; PMID 29227538
- CRH (corticotropin releasing hormone): ExTRI2; PMID 21824204
- CYP11B2 (cytochrome P450 family 11 subfamily B member 2): ExTRI2 (2 up, 0 down); PMID 21546879, 17327493
- EDN1 (endothelin 1): ExTRI2 (3 up, 0 down); PMID 33221345
- F13A1 (coagulation factor XIII A chain): ExTRI2; PMID 25941992
- FOXO1 (forkhead box O1): ExTRI2; PMID 27820700
- FOXP3 (forkhead box P3): ExTRI2; PMID 32323598
- GAP43 (growth associated protein 43): ExTRI2 (4 up, 0 down); PMID 31183633
- HMOX1 (heme oxygenase 1): ExTRI2; PMID 37581334
- ICAM1 (intercellular adhesion molecule 1): ExTRI2, GEREDB (3 up, 0 down); PMID 20558821
- IDH3G (isocitrate dehydrogenase (NAD(+)) 3 non-catalytic subunit gamma): ExTRI2; PMID 27221116
- IKBKB (inhibitor of nuclear factor kappa B kinase subunit beta): ExTRI2; PMID 28893954
- IL10 (interleukin 10): ExTRI2 (2 up, 0 down); PMID 28893954, 25941992
- IL12B (interleukin 12B): ExTRI2; PMID 28893954
- IL1RN (interleukin 1 receptor antagonist): ExTRI2; PMID 25941992
- IL2RA (interleukin 2 receptor subunit alpha): ExTRI2; PMID 9155013
- IRF4 (interferon regulatory factor 4): ExTRI2; PMID 28893954
- IRF8 (interferon regulatory factor 8): ExTRI2; PMID 28893954
- ISYNA1 (inositol-3-phosphate synthase 1): ExTRI2; PMID 31701670
- JUN (Jun proto-oncogene, AP-1 transcription factor subunit): ExTRI2; PMID 33421904
- JUNB (JunB proto-oncogene, AP-1 transcription factor subunit): ExTRI2; PMID 33421904
- LGALS4 (galectin 4): ExTRI2; PMID 16141523
- LOXL2 (lysyl oxidase like 2): ExTRI2 (2 up, 0 down); PMID 31985010
- MAOA (monoamine oxidase A): ExTRI2; PMID 27166283
- MRC1 (mannose receptor C-type 1): ExTRI2; PMID 25941992
- MUC5AC (mucin 5AC, oligomeric mucus/gel-forming): ExTRI2, GEREDB (4 up, 0 down); PMID 17391532
- MYCN (MYCN proto-oncogene, bHLH transcription factor): ExTRI2; PMID 31183633
- MYH7 (myosin heavy chain 7): ExTRI2 (2 up, 0 down); PMID 31985010
- NDRG2 (NDRG family member 2): ExTRI2; PMID 18855877
- NOX1 (NADPH oxidase 1): ExTRI2 (2 up, 0 down); PMID 30096407, 32849367
- NR4A1 (nuclear receptor subfamily 4 group A member 1): ExTRI2; PMID 23462179
- NTRK1 (neurotrophic receptor tyrosine kinase 1): ExTRI2; PMID 37174090
- NTRK3 (neurotrophic receptor tyrosine kinase 3): ExTRI2; PMID 37174090
- POMC (proopiomelanocortin): ExTRI2 (2 up, 0 down); PMID 15591535, 10875239
- PROC (protein C, inactivator of coagulation factors Va and VIIIa): ExTRI2; PMID 26634653
- PTGS2 (prostaglandin-endoperoxide synthase 2): ExTRI2 (2 up, 0 down); PMID 10834941, 31701670
- SDHB (succinate dehydrogenase complex iron sulfur subunit B): ExTRI2; PMID 27221116
- SEMA3E (semaphorin 3E): ExTRI2; PMID 37174090
- SERPINE1 (serpin family E member 1): ExTRI2 (2 up, 0 down); PMID 35418692
- SGK1 (serum/glucocorticoid regulated kinase 1): ExTRI2; PMID 16756948
- SKP2 (S-phase kinase associated protein 2): ExTRI2, NTNU Curated (5 up, 0 down); PMID 21868379
- SMPX (small muscle protein X-linked): ExTRI2 (2 up, 0 down); PMID 27181368
- SOD1 (superoxide dismutase 1): ExTRI2; PMID 30096407
- SOD3 (superoxide dismutase 3): ExTRI2 (2 up, 0 down); PMID 30096407
- THBD (thrombomodulin): ExTRI2 (5 up, 0 down); PMID 26634653
- TNF (tumor necrosis factor): ExTRI2; PMID 36775868
- TNFSF10 (TNF superfamily member 10): ExTRI2; PMID 28249906
- UCP1 (uncoupling protein 1): ExTRI2; PMID 18238829
- VASP (vasodilator stimulated phosphoprotein): ExTRI2; PMID 12529247
- VCAM1 (vascular cell adhesion molecule 1): ExTRI2 (4 up, 0 down); PMID 20558821, 26600038, 23462179
- VTN (vitronectin): ExTRI2 (2 up, 0 down); PMID 28666984

Repressed targets (40):
- GCM1 (GCM transcription factor 1): ExTRI2; PMID 29377304
- MSTN (myostatin): ExTRI2, GEREDB (0 up, 3 down); PMID 16901967
- SPP1 (secreted phosphoprotein 1): ExTRI2; PMID 37690706
- NEUROD1 (neuronal differentiation 1): ExTRI2; PMID 24638142
- FSHB (follicle stimulating hormone subunit beta): ExTRI2 (0 up, 3 down); PMID 32864544, 33840679, 35584931
- ANXA5 (annexin A5): ExTRI2 (1 up, 1 down); PMID 35584931, 33840679
- PPARG (peroxisome proliferator activated receptor gamma): ExTRI2, TRRUST, GEREDB, NTNU Curated (5 up, 2 down); PMID 18855877
- IL1B (interleukin 1 beta): ExTRI2, GEREDB (0 up, 3 down); PMID 16873729, 25536180
- CHGB (chromogranin B): ExTRI2; PMID 29377304
- ERVFRD-1 (endogenous retrovirus group FRD member 1, envelope): ExTRI2 (0 up, 2 down); PMID 29377304
- NOX4 (NADPH oxidase 4): ExTRI2; PMID 30096407
- CCL2 (C-C motif chemokine ligand 2): GEREDB; PMID 16873729
- PDCD1 (programmed cell death 1): ExTRI2; PMID 35930205
- NPY (neuropeptide Y): ExTRI2 (0 up, 2 down); PMID 23897430
- MMP9 (matrix metallopeptidase 9): ExTRI2 (0 up, 2 down); PMID 25941992, 25809189
- RUNX1 (RUNX family transcription factor 1): ExTRI2; PMID 24806827
- ALPL (alkaline phosphatase, biomineralization associated): ExTRI2 (0 up, 2 down); PMID 37690706
- TPSAB1 (tryptase alpha/beta 1): ExTRI2; PMID 24586680
- SOD2 (superoxide dismutase 2): ExTRI2 (0 up, 2 down); PMID 30096407
- NOS2 (nitric oxide synthase 2): ExTRI2 (0 up, 2 down); PMID 29227538
- CCL20 (C-C motif chemokine ligand 20): ExTRI2 (1 up, 1 down); PMID 25536180, 28167941
- MMP2 (matrix metallopeptidase 2): ExTRI2; PMID 25809189
- TGFB1 (transforming growth factor beta 1): ExTRI2, GEREDB (1 up, 1 down); PMID 17941092, 32323598
- BATF (basic leucine zipper ATF-like transcription factor): ExTRI2; PMID 32868928
- BMP2 (bone morphogenetic protein 2): ExTRI2 (0 up, 2 down); PMID 37690706
- IL6 (interleukin 6): ExTRI2, GEREDB (2 up, 5 down); PMID 16873729, 28893954, 37690706, 25536180, 29227538
- AGRP (agouti related neuropeptide): ExTRI2 (0 up, 2 down); PMID 23897430
- PDX1 (pancreatic and duodenal homeobox 1): ExTRI2; PMID 24638142
- OVOL1 (ovo like transcriptional repressor 1): ExTRI2; PMID 29377304
- A2M (alpha-2-macroglobulin): ExTRI2; PMID 25809189
- MYC (MYC proto-oncogene, bHLH transcription factor): ExTRI2; PMID 32868928
- CXCL8 (C-X-C motif chemokine ligand 8): ExTRI2 (0 up, 2 down); PMID 25536180, 16873729
- RUNX2 (RUNX family transcription factor 2): ExTRI2; PMID 37690706
- ALDH1A1 (aldehyde dehydrogenase 1 family member A1): ExTRI2; PMID 27891591
- HIF1A (hypoxia inducible factor 1 subunit alpha): ExTRI2; PMID 18325999
- CCL3 (C-C motif chemokine ligand 3): GEREDB; PMID 16873729
- CTNNB1 (catenin beta 1): ExTRI2 (0 up, 2 down); PMID 29363789, 27891591
- INS (insulin): ExTRI2 (2 up, 3 down); PMID 24044104, 24638142, 22301783, 31936632, 19682370
- ITGAM (integrin subunit alpha M): ExTRI2; PMID 16873729
- CDKN1B (cyclin dependent kinase inhibitor 1B): ExTRI2; PMID 21868379

Targets with no sign in the literature, given a positive sign by the database's default rules (15):
- ATF3 (activating transcription factor 3): ExTRI2; PMID 34383980
- CASP8 (caspase 8): ExTRI2; PMID 34383980
- CAT (catalase): ExTRI2; PMID 34383980
- CEBPA (CCAAT enhancer binding protein alpha): ExTRI2; PMID 29343483
- CYBB (cytochrome b-245 beta chain): ExTRI2; PMID 32849367
- FASLG (Fas ligand): ExTRI2; PMID 9155013
- LRRC23 (leucine rich repeat containing 23): ExTRI2; PMID 34500302
- MGST2 (microsomal glutathione S-transferase 2): ExTRI2; PMID 34383980
- NR1D1 (nuclear receptor subfamily 1 group D member 1): ExTRI2; PMID 32913051
- OXT (oxytocin/neurophysin I prepropeptide): ExTRI2; PMID 34500302
- PDK4 (pyruvate dehydrogenase kinase 4): ExTRI2; PMID 18325999
- SCRT2 (scratch family transcriptional repressor 2): ExTRI2; PMID 34500302
- TTC34 (tetratricopeptide repeat domain 34): ExTRI2; PMID 34500302
- UBXN11 (UBX domain protein 11): ExTRI2; PMID 34500302
- USH2A (usherin): ExTRI2; PMID 34500302
